Category: Hypogonadism, Isolated Hypogonadotropic
Organism: Homo sapiens
Source: DisGeNet, disease

Members (15):
CGB8, CYP17A1, CYP19A1, FSHB, GNRH1, GNRHR, LEP, LEPR, LHB, NR0B1, POLD1, PRL, SLC29A3, TAC3, TACR3